Adouetine Z
KEGG compound C09995

Properties:
Formula: C42H45N5O5
Exact mass: 699.3421
Mol weight: 699.84

Cross-references:
CAS: 19542-40-6
PubChem: 12181
KNApSAcK: C00001990
NIKKAJI: J2.459.958B
